A) Biosynthetic pathway of 4,3-HMBAm (83)
PMC5534343
